SynGO synapse annotation of Stx2
GO-CAM causal activity model. Organism: Rattus norvegicus.
Rationale: Syntaxin 2 is detected by immunoblotting in all fractions derived from rat brain subcellular fractionation (Fig. S3). Note that the protein was not particularly enriched in the SV fraction relative to other fractions. This is might be an indirect evidence that it localizes to synaptic plasma membranes (similar to syntaxin 1), however it can not be excluded that it's present on SV membranes as well. Further investigation is required.. Experimental description: Purification of SVs from Rat Brain: SVs were purified from rat brain, as described in detail in previous pub- lications (Nagy et al., 1976; Huttner et al., 1983).

Annotated activities:
1. activity of Stx2 [cell fractionation, cell-free assay, immunodetection assay, qualitative western immunoblotting: PMID 17110340]
   occurs in: synapse (part of brain) [PMID 17110340]

Gene products: Stx2